Acetylcysteine
Brachionus plicatilis, Comparative Toxicogenomics Database, MeSH D000111

Interactions in context:
- Acetylcysteine inhibits the reaction [bisphenol A results in increased activity of CAT protein] (PMID 38880034)

Effects on cell and tissue processes:
- Acetylcysteine affects the reaction [bisphenol A affects detection of oxidative stress] (PMID 38880034)
- Acetylcysteine inhibits the reaction [[bisphenol A results in increased detection of oxidative stress] which results in increased abundance of Reactive Oxygen Species], in Intracellular Space (PMID 38880034)
